Pathway figure: ER signaling, targeted therapies, and endocrine resistance
Paper: Bidirectional Crosstalk between the Estrogen Receptor and Human Epidermal Growth Factor Receptor 2 Signaling Pathways in Breast Cancer: Molecular Basis and Clinical Implications. Mario Giuliano, et al. Breast Care (Basel). 2013 Aug;8(4):256-262. PMC3808214, Fig. 1

Caption: ER signaling, targeted therapies, and endocrine resistance. (A) ER signaling as dominant driver of cell proliferation and survival. The binding of estrogen to the ER protein results in its interaction with DNA, either directly at EREs of promoter/enhancer regions of target genes (classical nuclear genomic pathway) or indirectly by tethering to other transcription factors, including AP-1 and SP-1, at their DNA binding sites (non-classical nuclear genomic pathway). Estrogen-activated ER also interacts with coactivators (CoA) that facilitate its transcriptional activity. Ultimately, the transcription of ER target genes promotes cell proliferation, survival, and invasion. A small fraction of the cellular ER pool also resides at, or in proximity to, the plasma membrane, where it interacts with and promotes the activity of RTKs and other cellular kinases (non-nuclear/non-genomic pathway). Nuclear ER genomic activity is predominant in tumor cells with low growth factor receptor signaling and can be effectively inhibited by endocrine therapy with tamoxifen (T), fulvestrant (F), and Als. (B) Bidirectional crosstalk between the ER and HER pathways and resistance to endocrine therapy. In the presence of hyperactive HER signaling (such as in HER2+ tumors or in case of acquired overexpression of HER receptors during endocrine therapy), activated downstream kinases (e.g. Akt and MAPK) reduce ER expression at both the mRNA and protein levels. At the same time, these kinases phosphorylate ER and its coregulators, potentiating and modulating ER transcriptional activity and negating the effect of endocrine therapy. In addition, cytoplasmic/membrane ER non-genomic activity is increased, leading to further activation of the HER pathway by direct or indirect interaction with the HER receptors, G proteins, and other intracellular kinases. Non-nuclear/non-genomic ER activity can be stimulated rather than inhibited by tamoxifen. Collectively, these molecular events together contribute to intrinsic and acquired endocrine resistance.
